GPI (Homo sapiens): relations recorded in Comparative Toxicogenomics Database
This database curates links between chemicals and genes. Its gene-to-gene pairs are inferred by rule, often only because both genes are linked to the same chemical, so the cited papers may not show a direct effect.

GPI has its expression controlled by FGF2 [PMID 37664457].
GPI has its state changed by ATOX1 [PMID 15359738, 32278528]; ATP7A [PMID 11350187, 14985339, 15359738, 15467011, 15923132, 21336677 and 5 more]; ATP7B [PMID 15359738, 16549536, 24368744, 24522273, 32278528]; CLDN3 [PMID 15359738, 23053666]; CLDN4 [PMID 15359738, 23053666]; FLOT1 [PMID 22669515, 25895662]; FLOT2 [PMID 22669515, 25895662]; MTHFR [PMID 15359738, 24583748]; OGA; SCO1 [PMID 15359738, 21563821]; SCO2 [PMID 15359738, 21563821, 23345593]; SELENBP1 [PMID 15359738, 23720494]; SLC31A1 [PMID 15359738, 25594011, 32278528]; SLC31A2 [PMID 15359738, 24522273]; SMIM1 [PMID 15359738, 23720494].
GPI is affected by 1-chloro-2,4-dinitrobenzene; 2,3,7,8-tetrachlorodibenzodioxine [PMID 19684285, 23152189, 34747641]; 4,4'-sulfonyldiphenol [PMID 31121516]; Arsenic Trioxide [PMID 22521957]; CH-223191 [PMID 23152189]; Copper; FR900359 [PMID 37730182]; N(alpha)-methyl-L-tryptophan [PMID 31054353]; Selenium [PMID 19244175]; Tungsten carbide [PMID 20105288]; Vitamin E [PMID 19244175]; Yessotoxin [PMID 30679557]; acrylamide [PMID 32763439]; all-trans-retinoic acid [PMID 33167477]; alpha-naphthoflavone [PMID 23152189]; aristolochic acid A [PMID 33212167]; artenimol; atrazine [PMID 22378314, 31315571]; azaspiracid [PMID 28939011]; benzatropine [PMID 34122009]; benzo[a]pyrene [PMID 27901495]; bisphenol A [PMID 30903817, 37567409]; caffeine [PMID 31195006, 35688186]; clozapine [PMID 34122009]; cobalt atom [PMID 20105288].
GPI is affected by cobalt dichloride [PMID 20105288, 24386269]; crocidolite asbestos [PMID 29523930]; cyclosporin A [PMID 20106945, 25562108]; diazinon [PMID 22964155]; dicrotophos [PMID 28302478]; dinophysistoxin 1 [PMID 28939011]; dioxygen [PMID 20042640, 24236059]; enzyme inhibitor [PMID 23301498]; formaldehyde [PMID 23649840]; ivermectin [PMID 32959892]; lead(0) [PMID 28903495]; methyl methanesulfonate [PMID 23649840]; ochratoxin A [PMID 26861962]; okadaic acid [PMID 28939011]; paracetamol [PMID 22230336, 29067470]; picoxystrobin [PMID 33512557]; polychlorobiphenyl [PMID 21334430]; quercetin [PMID 19729006, 21632981]; rotenone [PMID 33512557]; sarin [PMID 19522546]; silicon dioxide [PMID 25895662]; sodium arsenite [PMID 23648393, 34032870]; temozolomide [PMID 31758290]; thimerosal [PMID 27188386]; torkinib [PMID 30679557].
GPI is affected by trichostatin A [PMID 24935251]; triclosan [PMID 30510588]; tunicamycin [PMID 22378314]; vorinostat [PMID 27188386].